EC 3.5.1.2: glutaminase (BRENDA) (part 4 of 10)
Reaction: L-glutamine + H2O = L-glutamate + NH3

Inhibitors (-) (continued):
- 6-diazo-5-oxo-Lnorleucine (time-dependent inhibition); Mus musculus [Thomas 2013]
- 8-[3-bromo-4-(diethylamino)phenyl]-11,11-dimethyl-8,10,11,12-tetrahydrobenzo[a][4,7]phenanthrolin-9(7H)-one (96% inhibition at 0.05 mM); Mus musculus [Katt 2012]
- 8-[3-bromo-4-(dimethylamino)phenyl]-11,11-dimethyl-8,10,11,12-tetrahydrobenzo[a][4,7]phenanthrolin-9(7H)-one (91% inhibition at 0.05 mM); Mus musculus [Katt 2012]
- Ag+; Escherichia coli [Hartman 1971]
- Al3+ (46% residual activity at 1 mM); Bacillus amyloliquefaciens [Ye 2013]
- ampicillin; Escherichia coli [Brown 2008]
- anthraquinone-1,8-disulfonate; Canis lupus familiaris [Roberts 1960]
- apomorphine (competitive inhibition, i.e. 5,6,6a,7-tetrahydro-6-methyl-4H-dibenzo[de,g]quinoline-10,11-diol); Mus musculus [Thomas 2013]
- arsenate (0.5 M, 74% inhibition); Sus scrofa [Roberts 1960]
- azaserine (about 19% inhibition at about 1 mM); Homo sapiens [Thangavelu 2014]
- BaCl2 (inhibition to a variable extent); Penicillium palitans [Ali 2009]
- Berberine; Mus musculus [Thomas 2013]
- bicarbonate (0.5 M, complete inhibition); Sus scrofa [Roberts 1960]
- bis-2-(5-phenylacetamido-1,2,4-thiadiazol-2-yl) ethyl sulfide (i.e. BPTES, binds to an allosteric pocket at the dimer interface of kidney-type glutaminase, triggering a dramatic conformational change of the key loop (Glu312-Pro329) near the catalytic site and rendering it inactive, allosteric inhibition. Binding of BPTES stabilizes the inactive tetramers of the catalytic domain of kidney-type glutaminase. The binding mode of BPTES on the hydrophobic pocket determines its specificity to the kidney-type glutaminase isoform KGA); Homo sapiens [Thangavelu 2012]
- bis-2-(5-phenylacetamido-1,2,4-thiadiazol-2-yl)ethyl sulfide; Homo sapiens [Shukla 2012]
- bis-2-(5-phenylacetamido-1,2,4-thiadiazol-2-yl)ethyl sulfide (a potent inhibitor of kidney-type glutaminase, but not of the liver-type glutaminase, glutamate dehydrogenase or gamma-glutamyl transpeptidase. The potent inhibitor causes the formation of a stable, but inactive, tetramer); Rattus norvegicus [Robinson 2007]
- bis-2-(5-phenylacetimido-1,2,4,thiadiazol-2-yl)ethyl sulfide (inhibits specifically GLS1 and its splice variant GAC, two inhibitor molecules bind at an interface region of the GAC tetramer in a manner that appears to lock the GAC tetramer into a nonproductive conformation, binding structure and mechanism of glutaminase inhibition, overview; inhibits specifically GLS1 splice variant GAC, two inhibitor molecules bind at an interface region of the GAC tetramer in a manner that appears to lock the GAC tetramer into a nonproductive conformation, binding structure and mechanism of glutaminase inhibition, overview); Homo sapiens [DeLaBarre 2011]
- bis-2-(5-phenylacetimido-1,2,4-thiadiazol-2-yl) ethyl sulfide (glutaminase-1-selective inhibitor); Homo sapiens [Lee 2014]
- bis-2-(5-phenylacetimido-1,2,4-thiadiazol-2-yl)ethyl sulfide (uncompetitive inhibition); Mus musculus [Thomas 2013]
- Bromocresol green; Canis lupus familiaris [Roberts 1960]
- bromocresol purple; Canis lupus familiaris [Roberts 1960]
- Ca2+ (0.5-1.0 mM, NEM-sensitive enzyme); Rattus norvegicus [Kvamme 1979]
- Ca2+ (10 mM, 80% of initial activity); Aspergillus flavus [Abu-Tahon 2019]
- Ca2+ (72.59% residual activity at 100 mM); Bacillus cereus [Singh 2013]
- CaCl2 (inhibition to a variable extent); Penicillium palitans [Ali 2009]
- CB-839 (i.e. N-[5-[4-[6-[[2-[3-(trifluoromethoxy)phenyl]acetyl]amino]-3-pyridazinyl]butyl]-1,3,4-thiadiazol-2-yl]-2-pyridineacetamide, is the best inhibitor as designated by the binding free energy changes); Geobacillus thermodenitrificans [Shah 2019]
- Cd2+ (complete inhibition at 50 mM); Bacillus cereus [Singh 2013]
- chelerythrine (competitive inhibition, i.e. 1,2-dimethoxy-N-methyl[1,3]benzodioxolo[5,6-c]phenanthridinium); Mus musculus [Thomas 2013]
- citrate (enzyme from mesenteric lymph nodes); Rattus norvegicus [Ardawi 1984]
- Cl- (0.5 M, complete inhibition); Sus scrofa [Roberts 1960]
- CN- (0.5 M, complete inhibition); Sus scrofa [Roberts 1960]
- Co2+ (5 mM, 81% of initial activity); Bacillus cereus [More 2018]
- Co2+ (70.53% residual activity at 100 mM); Bacillus cereus [Singh 2013]
- Co2+ (90% residual activity at 1 mM); Bacillus amyloliquefaciens [Ye 2013]
- CoCl2 (14% inhibition at 1 mM); Stenotrophomonas maltophilia [Wakayama 2005]
- compound 968 (i.e. 5-(3-bromo-4-(dimethylamino)phenyl)-2,2-dimethyl-2,3,5,6-tetrahydrobenzo[a]phenanthridin-4(1H)-one, combined with erlotinib down-regulates the glutamine and glycolysis metabolism in erlotinib-resistant non-small cell lung cancer cells); Homo sapiens [Xie 2016]
- Cu2+; Escherichia coli [Hartman 1971]
- Cu2+ (10 mM, 44% of initial activity); Aspergillus flavus [Abu-Tahon 2019]
- Cu2+ (5 mM, 86% of initial activity); Bacillus cereus [More 2018]
- Cu2+ (CuCl2, inhibition of glutaminase II); Micrococcus luteus [Moriguchi 1994]
- Cu2+ (complete inhibition at 50 mM); Bacillus cereus [Singh 2013]
- CuCl2 (20% inhibition at 1 mM, 17% at 0.1 mM); Stenotrophomonas maltophilia [Wakayama 2005]
- CuSO4 (inhibition to a variable extent); Penicillium palitans [Ali 2009]
- D-glucose (negative influence in media with glucose as carbon source); Rhizobium etli [Huerta-Saquero 2004]
- diazo-5-oxo-L-norleucine (enzyme from mesenteric lymph nodes); Rattus norvegicus [Ardawi 1984]
- diazo-5-oxo-L-norleucine (inactivates dimeric enzyme form in presence or absence of phosphate); Rattus norvegicus [Morehouse 1981]
- diethyl dicarbonate; Mus musculus [Campos 1998]
- dimethyl 2-[1-(4-tert-butylbenzoyl)-2,2,7-trimethyl-3-methylidene-2,3-dihydroquinolin-4(1H)-ylidene]-1,3-dithiole-4,5-dicarboxylate (97% inhibition at 0.05 mM); Mus musculus [Katt 2012]
- diphenylarsinic acid (the protein level of GAC significantly decrease in an concentration manner. The PAG activities are also decreased in parallel with the decrease in GAC); Homo sapiens [Kita 2009]
- diphosphate (0.1 M, 98% inhibition); Sus scrofa [Roberts 1960]
- dithiothreitol (5 mM, 82% of initial activity); Bacillus cereus [More 2018]
- dithiothreitol (complete inhibition at 1 mM); Bacillus amyloliquefaciens [Ye 2013]
- ebselen (mixed non-competitive inhibition, i.e. 2-phenyl-1,2-benzisoselenazol-3[2H]-one); Mus musculus [Thomas 2013]
- EDTA; Micrococcus luteus [Nandakumar 1999]
- EDTA (10% inhibition at 1 mM); Stenotrophomonas maltophilia [Wakayama 2005]
- EDTA (80% residual activity at 1 mM); Bacillus amyloliquefaciens [Ye 2013]
- EDTA (glutaminase I and II); Micrococcus luteus [Moriguchi 1994]
- Evans blue; Canis lupus familiaris [Roberts 1960]
- Fe2+ (0.1 mM, 55% of initial activity); Aspergillus oryzae [Bazaraa 2016]
- Fe2+ (5 mM, 83% of initial activity); Bacillus cereus [More 2018]
- Fe2+ (92% residual activity at 1 mM); Bacillus amyloliquefaciens [Ye 2013]
- Fe3+ (0.1 mM, 45% of initial activity); Aspergillus oryzae [Bazaraa 2016]
- Fe3+ (5 mM, 84% of initial activity); Bacillus cereus [More 2018]
- FeCl3 (glutaminase II); Micrococcus luteus [Moriguchi 1994]
- glufosinate ammonium (about 23% inhibition at about 1 mM); Homo sapiens [Thangavelu 2014]
- glutamate; Rattus norvegicus, Canis lupus familiaris, Sus scrofa [Ardawi 1984, Kovacevic 1979, Roberts 1960, Nelson 1992]
- glutamate (competitive with respect to Gln); Rattus norvegicus [Haser 1985]
- glutamate (inhibits the enzyme in vivo in tumor cells at 100 mM); Homo sapiens [Perez-Gomez 2005]
- glutamate (no inhibition); Acinetobacter glutaminasificans, Homo sapiens [Holcenberg 1985, Snodgrass 1984]
- Hg2+ (0.1 mM, complete inhibition); Escherichia coli [Hartman 1971]
- Hg2+ (10 mM, 35% of initial activity); Aspergillus flavus [Abu-Tahon 2019]
- Hg2+ (5 mM, 61% of initial activity); Bacillus cereus [More 2018]
- Hg2+ (HgCl2); Canis lupus familiaris [Roberts 1960]
- Hg2+ (complete inhibition at 50 mM); Bacillus cereus [Singh 2013]
- HgCl2; Pseudomonas aeruginosa [Soda 1972]
- HgCl2 (inhibition to a variable extent); Penicillium palitans [Ali 2009]
- iodoacetamide; Canis lupus familiaris [Roberts 1960]
- iodoacetamide (5 mM, 3% of initial activity); Bacillus cereus [More 2018]
- iodoacetamide (complete inhibition at 50 mM); Bacillus cereus [Singh 2013]
- iodoacetate (10 mM, 23% of initial activity); Aspergillus flavus [Abu-Tahon 2019]
- iodoacetate (50 mM, strongly inhibited, 80% inhibition, especially more strongly with a progress of purification steps); Limosilactobacillus reuteri [Jeon 2010]
- L-glutamate; Pseudomonas chlororaphis subsp. aurantiaca [Lebedeva 1995]
- L-glutamate (product inhibition, competitive); Penicillium palitans [Ali 2009]
- L-glutamate (strong product inhibition of isozyme KGA, no inhibition of isozyme LGA); Rattus norvegicus [Marquez 2006]
- L-Glutamic acid (5 mM, about a 40% inhibition); Triticale sp. [Sidel'nikova 2001]
- L-glutamine (above 0.3 mM); Triticale sp. [Sidel'nikova 2001]
- L-glutamine (inhibition of enzyme activity in tumor tissue); Rattus norvegicus [Kaufmann 2008]
- L-glutamine (product inhibition, strongly inhibits the membrane-associated enzyme, while the soluble form is not or weakly inhibited); Homo sapiens [Roberg 2010]
- L-methionine sulfoximine (about 21% inhibition at about 1 mM); Homo sapiens [Thangavelu 2014]
- Mersalyl (0.5 mM, almost complete inhibition); Rattus norvegicus, Sus scrofa [Kvamme 1979]
- Mersalyl (enzyme from mesenteric lymph nodes); Rattus norvegicus [Ardawi 1984]
- metformin (68% inhibition at 100 mM); Homo sapiens [Ampuero 2012]
- methylene blue (0.005%, irreversible inactivation); Acinetobacter glutaminasificans [Holcenberg 1985]
- Mg2+; Bacillus subtilis, Escherichia coli [Brown 2008]
- Mg2+ (10 mM, 55% of initial activity); Aspergillus flavus [Abu-Tahon 2019]
- Mg2+ (74.29% residual activity at 100 mM); Bacillus cereus [Singh 2013]
- MgCl2 (20% inhibition at 1 mM, 12% at 0.1 mM); Stenotrophomonas maltophilia [Wakayama 2005]
- Mn2+; Bacillus subtilis, Escherichia coli [Brown 2008]
- Mn2+ (0.1 mM, 75% of initial activity); Aspergillus oryzae [Bazaraa 2016]
- Mn2+ (76.23% residual activity at 100 mM); Bacillus cereus [Singh 2013]
- Mn2+ (80% residual activity at 1 mM); Bacillus amyloliquefaciens [Ye 2013]
- MnCl2 (22% inhibition at 1 mM, 13% at 0.1 mM); Stenotrophomonas maltophilia [Wakayama 2005]
- N'-[(E)-[3-bromo-4-(dimethylamino)phenyl]methylidene]-2-(9-oxoacridin-10(9H)-yl)acetohydrazide (93% inhibition at 0.05 mM); Mus musculus [Katt 2012]
- N,N'-[sulfanediylbis(ethane-2,1-diyl-1,3,4-thiadiazole-5,2-diyl)]bis(2-phenylacetamide); Homo sapiens [Shukla 2012]
- N-(2-aminoethyl)-5-[5-[(phenylacetyl)amino]-1,3,4-thiadiazol-2-yl]pentanamide; Homo sapiens [Shukla 2012]
- N-(5-[2-[2-(5-amino-[1,3,4]thiadiazol-2-yl)-ethylsulfanyl]-ethyl]-[1,3,4]thiadiazol-2-yl)-2-phenyl-acetamide; Homo sapiens [Shukla 2012]
- N-[2-(1-methylpyrrolidin-2-yl)ethyl]-5-[5-[(phenylacetyl)amino]-1,3,4-thiadiazol-2-yl]pentanamide; Homo sapiens [Shukla 2012]
- N-[2-(4-hydroxypiperidin-1-yl)ethyl]-5-[5-[(phenylacetyl)amino]-1,3,4-thiadiazol-2-yl]pentanamide; Homo sapiens [Shukla 2012]
- N-[2-(diethylamino)ethyl]-5-[5-[(phenylacetyl)amino]-1,3,4-thiadiazol-2-yl]pentanamide; Homo sapiens [Shukla 2012]
- N-[4-(dimethylamino)benzyl]-5-[5-[(phenylacetyl)amino]-1,3,4-thiadiazol-2-yl]pentanamide; Homo sapiens [Shukla 2012]
- N-[4-[4-(5-amino-1,3,4-thiadiazol-2-yl)butyl]-1,3-thiazol-2-yl]-2-phenylacetamide; Homo sapiens [Shukla 2012]
- N-[5-(2-[[2-(5-amino-1,3,4-thiadiazol-2-yl)ethyl]sulfinyl]ethyl)-1,3,4-thiadiazol-2-yl]-2-phenylacetamide; Homo sapiens [Shukla 2012]
- N-[5-[2-(5-amino-1,3,4-thiadiazol-2-yl)ethyl]-1,3,4-thiadiazol-2-yl]-2-phenylacetamide; Homo sapiens [Shukla 2012]
- N-[5-[4-(5-amino-1,3,4-thiadiazol-2-yl)butyl]-1,3,4-thiadiazol-2-yl]-2-(4-fluorophenyl)acetamide; Homo sapiens [Shukla 2012]
- N-[5-[4-(5-amino-1,3,4-thiadiazol-2-yl)butyl]-1,3,4-thiadiazol-2-yl]-2-(4-methylphenyl)acetamide; Homo sapiens [Shukla 2012]
- N-[5-[4-(5-amino-1,3,4-thiadiazol-2-yl)butyl]-1,3,4-thiadiazol-2-yl]-2-cyclohexylacetamide; Homo sapiens [Shukla 2012]
- N-[5-[4-(5-amino-1,3,4-thiadiazol-2-yl)butyl]-1,3,4-thiadiazol-2-yl]-2-phenylacetamide; Homo sapiens [Shukla 2012]
- N-[5-[4-(5-amino-1,3,4-thiadiazol-2-yl)butyl]-1,3,4-thiadiazol-2-yl]-2-phenylpropanamide; Homo sapiens [Shukla 2012]
- N-[5-[4-(5-amino-1,3,4-thiadiazol-2-yl)butyl]-1,3,4-thiadiazol-2-yl]-3-phenylpropanamide; Homo sapiens [Shukla 2012]
- N-[5-[4-(5-amino-1,3,4-thiadiazol-2-yl)butyl]-1,3,4-thiadiazol-2-yl]benzamide; Homo sapiens [Shukla 2012]
- N-[5-[4-(5-amino-1,3,4-thiadiazol-2-yl)butyl]-1,3-thiazol-2-yl]-2-phenylacetamide; Homo sapiens [Shukla 2012]
- N-benzyl-5-[5-[(phenylacetyl)amino]-1,3,4-thiadiazol-2-yl]pentanamide; Homo sapiens [Shukla 2012]
- N-bromosuccinimide (5 mM, 19% of initial activity); Bacillus cereus [More 2018]
- N-ethylmaleimide (10 mM, 60% of initial activity); Aspergillus flavus [Abu-Tahon 2019]
- N-ethylmaleimide (5 mM, 8% of initial activity); Bacillus cereus [More 2018]
- N-methyl-5-[5-[(phenylacetyl)amino]-1,3,4-thiadiazol-2-yl]-N-[2-(pyrrolidin-1-yl)ethyl]pentanamide; Homo sapiens [Shukla 2012]
- N-tert-butyl-5-[5-[(phenylacetyl)amino]-1,3,4-thiadiazol-2-yl]pentanamide; Homo sapiens [Shukla 2012]
- N-tert-butyl-N-methyl-5-[5-[(phenylacetyl)amino]-1,3,4-thiadiazol-2-yl]pentanamide; Homo sapiens [Shukla 2012]
- Na2SO4 (glutaminase I and II); Micrococcus luteus [Moriguchi 1994]
- NaCIO4 (0.3 M, 25% inhibition); Micrococcus luteus [Nandakumar 1999]
- NaCl; Rattus norvegicus [Kovacevic 1979]
- NaCl (15%, remains 90% of the initial activity); Lacticaseibacillus rhamnosus [Weingand-Ziade 2003]
- NaCl (40% inhibition of the enzyme from strain RIB40 and 90% of the enzyme from strain MA-27-IM at 2.9 M, reduces the temperature stability of the enzyme); Aspergillus oryzae [Masuo 2005]
- NaCl (enhances activity at 1-20% w/v, but reduces activity by 30% at 25% w/v, at 25% NaCl concentration, the enzyme retains 60% of its activity after 4 h); Bacillus sp. (in: Bacteria) [Kumar 2012]
- NaCl (inhibits the enzyme slightly at 2.6 M, the enzyme is salt-tolerant, the C-terminally serine protease-cleaved enzyme fragment shows higher salt tolerance than the full-length enzyme, the N-terminal domain has abundant glutamic acid residues on its surface, which may explain its salt-tolerant mechanism); Micrococcus luteus [Yoshimune 2004]
- NaCl (the enzyme activity is inhibited by approximately 95% in the presence of 18% (w/v) NaCl); Aspergillus sojae [Ito 2013]
- NaF (inhibition to a variable extent); Penicillium palitans [Ali 2009]
- NaH2PO4 (0.3 M, complete inhibition); Micrococcus luteus [Nandakumar 1999]
- NaI (above 0.3 M); Micrococcus luteus [Nandakumar 1999]
- NaN3 (complete inhibition at 1 mM); Bacillus amyloliquefaciens [Ye 2013]
- NaNO3 (0.3 M, 15% inhibition); Micrococcus luteus [Nandakumar 1999]
- NEM; Canis lupus familiaris, Sus scrofa, Mus musculus [Roberts 1960, Campos 1998]
- NEM (1 mM, almost completely blocks activity); Rattus norvegicus [Nelson 1992]
- NEM (enzyme exists as an NEM-sensitive form and an NEM-insensitive form); Rattus norvegicus, Sus scrofa [Kvamme 1979]
- NEM (enzyme from mesenteric lymph nodes); Rattus norvegicus [Ardawi 1984]
- Ngamma,Ngamma-diethyl-L-glutamine; Escherichia coli [Prokop 2009]
- Ngamma,Ngamma-dimethyl-L-glutamine; Escherichia coli [Prokop 2009]
- Ngamma-ethyl-L-glutamine; Escherichia coli [Prokop 2009]
- Ngamma-methyl-L-glutamine; Escherichia coli [Prokop 2009]
- NH3 (product inhibition); Penicillium palitans [Ali 2009]
- NH3 (product inhibition, 10 mM inhibits the enzyme activity about 30%); Homo sapiens [Roberg 2010]
- NH4+; Canis lupus familiaris, Sus scrofa [Roberts 1960]
- NH4+ (0.01 M, 50% inhibition); Triticale sp. [Sidel'nikova 2001]
- NH4+ (enzyme from mesenteric lymph nodes); Rattus norvegicus [Ardawi 1984]
- NH4+ (no effect); Rattus norvegicus [Nelson 1992, Michalik 1992]
- nitidine; Mus musculus [Thomas 2013]
- nitrite (0.5 M, complete inhibition); Sus scrofa [Roberts 1960]
- norsanguinarine; Mus musculus [Thomas 2013]
- O-(diazoacetyl)-L-serine; Pseudomonas chlororaphis subsp. aurantiaca [Lebedeva 1995]
- p-benzoquinone; Canis lupus familiaris [Roberts 1960]
- p-chloromercuribenzoate; Pseudomonas aeruginosa [Soda 1972]
- p-chloromercuribenzoic acid (complete inhibition at 10 mM); Bacillus cereus [Singh 2013]
- p-mercuribenzoate; Canis lupus familiaris [Roberts 1960]
- p-mercuribenzoate (0.1 mM, complete inhibition, presence of Gln prevents inhibition); Escherichia coli [Hartman 1971]
- Pb2+ (69.27% residual activity at 100 mM); Bacillus cereus [Singh 2013]
- PCMB; Micrococcus luteus [Nandakumar 1999]
- PCMB (inhibition of glutaminase I but not glutaminase II); Micrococcus luteus [Moriguchi 1994]
- penicillin; Escherichia coli [Brown 2008]
- phenylarsonic acid (causes a decrease in GAC levels); Homo sapiens [Kita 2009]
- phenylmethylarsinic acid (causes a decrease in GAC levels); Homo sapiens [Kita 2009]
- PO43-; Escherichia coli [Brown 2008]
- protein BNIP-H (i.e. Caytaxin or brain-specific BNIP-2-homology protein, encoded by gene ATCAY, important in neuromal function, inhibits the enzyme and alters its steady-state kinetics, relocalises glutaminase to neurite terminals and reduces glutamate levels in vivo, effects on glutamate levels in overexpressing cell lines, e.g. murine Neuro2A cells or rat PC-12 cells, or in female rat brain, detailed overview); Homo sapiens [Buschdorf 2006]
- pyruvate (0.5 M, complete inhibition); Sus scrofa [Roberts 1960]
- pyruvate (mixed inhibition); Rhizobium etli [Huerta-Saquero 2004]
- R(-)-apocodeine; Mus musculus [Thomas 2013]
- R(-)-propylnorapomorphine; Mus musculus [Thomas 2013]
- Rose bengal (0.01%, irreversible inactivation); Acinetobacter glutaminasificans [Holcenberg 1985]
- sanguinarine; Mus musculus [Thomas 2013]
- succinate (enzyme from mesenteric lymph nodes); Rattus norvegicus [Ardawi 1984]
- TLCK (5 mM, 12% of initial activity); Bacillus cereus [More 2018]
- Tris (0.5 M, complete inhibition); Sus scrofa [Roberts 1960]
- Triton X-100; Rattus norvegicus [Nelson 1992]
- Zn2+ (10 mM, 30% of initial activity); Aspergillus flavus [Abu-Tahon 2019]
- Zn2+ (5 mM, 79% of initial activity); Bacillus cereus [More 2018]
- Zn2+ (82.12% residual activity at 100 mM); Bacillus cereus [Singh 2013]
- ZnCl2 (7% inhibition at 1 mM); Stenotrophomonas maltophilia [Wakayama 2005]

Ki:
- 0.000015 mM for ebselen (pH and temperature not specified in the publication); Mus musculus [Thomas 2013]
- 0.000125 mM for bis-2-(5-phenylacetimido-1,2,4-thiadiazol-2-yl)ethyl sulfide (pH and temperature not specified in the publication); Mus musculus [Thomas 2013]
- 0.00027 mM for chelerythrine (pH and temperature not specified in the publication); Mus musculus [Thomas 2013]
- 0.00232 mM for apomorphine (pH and temperature not specified in the publication); Mus musculus [Thomas 2013]
- 0.003 mM for bis-2-(5-phenylacetamido-1,2,4-thiadiazol-2-yl)ethyl sulfide; Rattus norvegicus [Robinson 2007]
- 0.7 mM for pyruvate (pH 7.0, at 37ยบC); Rhizobium etli [Huerta-Saquero 2004]
- 1.11 mM for Ngamma-methyl-L-glutamine (37°C, pH 7.5); Escherichia coli [Prokop 2009]
- 1.58 mM for Ngamma-ethyl-L-glutamine (37°C, pH 7.5); Escherichia coli [Prokop 2009]
- 2.64 mM for Ngamma,Ngamma-dimethyl-L-glutamine (37°C, pH 7.5); Escherichia coli [Prokop 2009]
- 2.7 mM for 2-oxoglutarate (pH 7.0, at 37ยบC); Rhizobium etli [Huerta-Saquero 2004]
- 2.95 mM for Ngamma,Ngamma-diethyl-L-glutamine (37°C, pH 7.5); Escherichia coli [Prokop 2009]
- 3.5 mM for ampicillin (competitive inhibitor); Escherichia coli [Brown 2008]
- 6.4 mM for penicillin; Escherichia coli [Brown 2008]
- for L-glutamate (39.0 mol/l, pH and temperature not specified in this publication); Penicillium palitans [Ali 2009]

IC50:
- 0.000009 mM for ebselen (pH and temperature not specified in the publication); Mus musculus [Thomas 2013]
- 0.00003 mM for chelerythrine (pH and temperature not specified in the publication); Mus musculus [Thomas 2013]
- 0.00006 mM for bis-2-(5-phenylacetimido-1,2,4,thiadiazol-2-yl)ethyl sulfide (pH 8.5, temperature not specified in the publication, isozyme GLS1); Homo sapiens [DeLaBarre 2011]
- 0.00008 mM for bis-2-(5-phenylacetimido-1,2,4,thiadiazol-2-yl)ethyl sulfide (pH 8.5, temperature not specified in the publication, wild-type GAC); Homo sapiens [DeLaBarre 2011]
- 0.00008 mM for bis-2-(5-phenylacetimido-1,2,4-thiadiazol-2-yl) ethyl sulfide (isoform KGA, at pH 8.6 and 37°C); Homo sapiens [Lee 2014]
- 0.0001 mM for sanguinarine (pH and temperature not specified in the publication); Mus musculus [Thomas 2013]
- 0.00026 mM for (2R)-1-(3,6-dihydroxy-5-methoxycyclohexa-1,4-dien-1-yl)tridecan-2-yl acetate (isoform GAB, at pH 8.6 and 37°C); Homo sapiens [Lee 2014]
- 0.00028 mM for (2R)-1-(5-methoxy-3,6-dioxocyclohexa-1,4-dien-1-yl)pentadecan-2-yl acetate (isoform GAB, at pH 8.6 and 37°C); Homo sapiens [Lee 2014]
- 0.00029 mM for (2R)-1-(5-methoxy-3,6-dioxocyclohexa-1,4-dien-1-yl)tridecan-2-yl acetate (isoform GAB, at pH 8.6 and 37°C); Homo sapiens [Lee 2014]
- 0.0006 mM for apomorphine (pH and temperature not specified in the publication); Mus musculus [Thomas 2013]
- 0.0009 mM for R(-)-propylnorapomorphine (pH and temperature not specified in the publication); Mus musculus [Thomas 2013]
- 0.0014 mM for 5-[5-[(phenylacetyl)amino]-1,3,4-thiadiazol-2-yl]-N-[2-(4-phenylpiperidin-1-yl)ethyl]pentanamide (in 45 mM phosphate buffer (pH 8.2), at 22°C); Homo sapiens [Shukla 2012]
- 0.0019 mM for N-[5-[4-(5-amino-1,3,4-thiadiazol-2-yl)butyl]-1,3,4-thiadiazol-2-yl]-2-phenylacetamide (in 45 mM phosphate buffer (pH 8.2), at 22°C); Homo sapiens [Shukla 2012]
- 0.0021 mM for (2R)-1-(5-methoxy-3,6-dioxocyclohexa-1,4-dien-1-yl)pentadecan-2-yl acetate (isoform KGA, at pH 8.6 and 37°C); Homo sapiens [Lee 2014]
- 0.0021 mM for 5-[(6Z)-13-(3,5-dihydroxy-4-methylcyclohexa-1,4-dien-1-yl)tridec-6-en-1-yl]benzene-1,3-diol (isoform GAB, at pH 8.6 and 37°C); Homo sapiens [Lee 2014]
- 0.0023 mM for 5-[(7Z)-15-(3-hydroxy-5-methoxyphenyl)pentadec-7-en-1-yl]-2-methylcyclohexa-1,4-diene-1,3-diol (isoform GAB, at pH 8.6 and 37°C); Homo sapiens [Lee 2014]
- 0.0023 mM for 5-[(8Z)-15-(3,5-dihydroxy-4-methylcyclohexa-1,4-dien-1-yl)pentadec-8-en-1-yl]benzene-1,3-diol (isoform GAB, at pH 8.6 and 37°C); Homo sapiens [Lee 2014]
- 0.0025 mM for 5-[(7Z)-13-(3-hydroxy-5-methoxyphenyl)tridec-7-en-1-yl]-2-methylcyclohexa-1,4-diene-1,3-diol (isoform GAB, at pH 8.6 and 37°C); Homo sapiens [Lee 2014]
- 0.0026 mM for N-[5-[4-(5-amino-1,3,4-thiadiazol-2-yl)butyl]-1,3,4-thiadiazol-2-yl]-2-(4-fluorophenyl)acetamide (in 45 mM phosphate buffer (pH 8.2), at 22°C); Homo sapiens [Shukla 2012]
- 0.0027 mM for 2-methyl-5-[(7Z)-pentadec-7-en-1-yl]cyclohexa-1,4-diene-1,3-diol (isoform GAB, at pH 8.6 and 37°C); Homo sapiens [Lee 2014]
- 0.0027 mM for N-(5-[2-[2-(5-amino-[1,3,4]thiadiazol-2-yl)-ethylsulfanyl]-ethyl]-[1,3,4]thiadiazol-2-yl)-2-phenyl-acetamide (in 45 mM phosphate buffer (pH 8.2), at 22°C); Homo sapiens [Shukla 2012]
- 0.0028 mM for 5-[(7Z)-tridec-7-en-1-yl]cyclohexa-1,4-diene-1,3-diol (isoform GAB, at pH 8.6 and 37°C); Homo sapiens [Lee 2014]
- 0.0028 mM for 5-[14-(3-hydroxy-5-methoxycyclohexa-1,4-dien-1-yl)tetradecyl]benzene-1,3-diol (isoform GAB, at pH 8.6 and 37°C); Homo sapiens [Lee 2014]
- 0.0029 mM for (2R)-1-(3,6-dihydroxy-5-methoxycyclohexa-1,4-dien-1-yl)tridecan-2-yl acetate (isoform KGA, at pH 8.6 and 37°C); Homo sapiens [Lee 2014]
- 0.0029 mM for 5-[(6Z)-13-(3-hydroxy-5-methoxycyclohexa-1,4-dien-1-yl)tridec-6-en-1-yl]benzene-1,3-diol (isoform GAB, at pH 8.6 and 37°C); Homo sapiens [Lee 2014]
- 0.0029 mM for 5-[(7Z)-pentadec-7-en-1-yl]cyclohexa-1,4-diene-1,3-diol (isoform GAB, at pH 8.6 and 37°C); Homo sapiens [Lee 2014]
- 0.0029 mM for 5-[(8Z)-15-(3,5-dihydroxy-4-methylcyclohexa-1,4-dien-1-yl)pentadec-8-en-1-yl]-2-methylbenzene-1,3-diol (isoform GAB, at pH 8.6 and 37°C); Homo sapiens [Lee 2014]
- 0.0029 mM for 5-[(8Z)-15-(3-hydroxy-5-methoxycyclohexa-1,4-dien-1-yl)pentadec-8-en-1-yl]benzene-1,3-diol (isoform GAB, at pH 8.6 and 37°C); Homo sapiens [Lee 2014]
- 0.0031 mM for 5-[(6Z)-13-(3,5-dihydroxy-4-methylcyclohexa-1,4-dien-1-yl)tridec-6-en-1-yl]-2-methylbenzene-1,3-diol (isoform GAB, at pH 8.6 and 37°C); Homo sapiens [Lee 2014]
- 0.0033 mM for N,N'-[sulfanediylbis(ethane-2,1-diyl-1,3,4-thiadiazole-5,2-diyl)]bis(2-phenylacetamide) (in 45 mM phosphate buffer (pH 8.2), at 22°C); Homo sapiens [Shukla 2012]
- 0.0038 mM for N-[2-(4-hydroxypiperidin-1-yl)ethyl]-5-[5-[(phenylacetyl)amino]-1,3,4-thiadiazol-2-yl]pentanamide (in 45 mM phosphate buffer (pH 8.2), at 22°C); Homo sapiens [Shukla 2012]
- 0.0039 mM for (2R)-1-(5-methoxy-3,6-dioxocyclohexa-1,4-dien-1-yl)tridecan-2-yl acetate (isoform KGA, at pH 8.6 and 37°C); Homo sapiens [Lee 2014]
- 0.004 mM for R(-)-apocodeine (pH and temperature not specified in the publication); Mus musculus [Thomas 2013]
- 0.0045 mM for N-[5-[4-(5-amino-1,3,4-thiadiazol-2-yl)butyl]-1,3,4-thiadiazol-2-yl]-2-(4-methylphenyl)acetamide (in 45 mM phosphate buffer (pH 8.2), at 22°C); Homo sapiens [Shukla 2012]
- 0.0046 mM for 5-[5-[(phenylacetyl)amino]-1,3,4-thiadiazol-2-yl]-N-[2-(pyrrolidin-1-yl)ethyl]pentanamide (in 45 mM phosphate buffer (pH 8.2), at 22°C); Homo sapiens [Shukla 2012]
- 0.0047 mM for 4-hydroxy-2-methoxy-6-(2-oxopentadecyl)cyclohexa-2,5-dien-1-yl acetate (isoform GAB, at pH 8.6 and 37°C); Homo sapiens [Lee 2014]
- 0.0052 mM for N-tert-butyl-N-methyl-5-[5-[(phenylacetyl)amino]-1,3,4-thiadiazol-2-yl]pentanamide (in 45 mM phosphate buffer (pH 8.2), at 22°C); Homo sapiens [Shukla 2012]
- 0.0057 mM for (2R)-1-[3-(acetyloxy)-6-hydroxy-5-methoxycyclohexa-1,4-dien-1-yl]pentadecan-2-yl acetate (isoform GAB, at pH 8.6 and 37°C); Homo sapiens [Lee 2014]
- 0.0072 mM for N-[5-[4-(5-amino-1,3,4-thiadiazol-2-yl)butyl]-1,3,4-thiadiazol-2-yl]benzamide (in 45 mM phosphate buffer (pH 8.2), at 22°C); Homo sapiens [Shukla 2012]
- 0.0076 mM for 3-[(2S)-2-hydroxypentadecyl]-5-methoxycyclohexa-2,5-dien-1-ol (isoform GAB, at pH 8.6 and 37°C); Homo sapiens [Lee 2014]
- 0.0081 mM for N-[2-(1-methylpyrrolidin-2-yl)ethyl]-5-[5-[(phenylacetyl)amino]-1,3,4-thiadiazol-2-yl]pentanamide (in 45 mM phosphate buffer (pH 8.2), at 22°C); Homo sapiens [Shukla 2012]
- 0.009 mM for nitidine (pH and temperature not specified in the publication); Mus musculus [Thomas 2013]
- 0.0096 mM for 5-[(6Z)-13-(3-hydroxy-5-methoxycyclohexa-1,4-dien-1-yl)tridec-6-en-1-yl]benzene-1,3-diol (isoform KGA, at pH 8.6 and 37°C); Homo sapiens [Lee 2014]
- 0.01 mM for 5-[5-[(phenylacetyl)amino]-1,3,4-thiadiazol-2-yl]-N-[2-(piperidin-1-yl)ethyl]pentanamide (IC50 above 0.1 mM, in 45 mM phosphate buffer (pH 8.2), at 22°C); Homo sapiens [Shukla 2012]
- 0.011 mM for N-tert-butyl-5-[5-[(phenylacetyl)amino]-1,3,4-thiadiazol-2-yl]pentanamide (in 45 mM phosphate buffer (pH 8.2), at 22°C); Homo sapiens [Shukla 2012]

References:
[Holcenberg 1985] Holcenberg, J.S. Glutaminase from Acinetobacter glutaminsificans (1985), Methods Enzymol., 113, 257-263.
[Haser 1985] Haser, W.G.; Shaphiro, R.A.; Curthoys, N.P. Comparison of the phosphate-dependent glutaminase obtained from rat brain and kidney (1985), Biochem. J., 229, 399-408.
[Snodgrass 1984] Snodgrass, P.J.; Lund, P. Allosteric properties of phosphate-activated glutaminase of human liver mitochondria (1984), Biochim. Biophys. Acta, 798, 21-27.
[Ardawi 1984] Ardawi, M.S.M.; Newsholme, E.A. Intracellular localization and properties of phosphate-dependent glutaminase in rat mesenteric lymph nodes (1984), Biochem. J., 217, 289-296.
[Morehouse 1981] Morehouse, R.F.; Curthoys, N.P. Properties of rat renal phosphate-dependent glutaminase coupled to Sepharose. Evidence that dimerization is essential for activation (1981), Biochem. J., 193, 709-716.
[Kvamme 1979] Kvamme, E.; Olsen, B.E. Evidence for two species of mammalian phosphate-activated glutaminase having different regulatory properties (1979), FEBS Lett., 107, 33-36.
[Kovacevic 1979] Kovacevic, Z.; Breberina, M.; Pavlovic, M.; Bajin, K. Molecular form and kinetic properties of phosphate-dependent glutaminase in the mitochondria isolated from the kidneys of normal and acidotic rats (1979), Biochim. Biophys. Acta, 567, 216-224.
[Hartman 1971] Hartman, S.C. Glutaminases and gamma-glutamyltransferases (1971), The Enzymes, 3rd Ed. (Boyer, P. D. , ed. ), 4, 79-100.
[Roberts 1960] Roberts, E. Glutaminase (1960), The Enzymes, 2nd Ed (Boyer, P. D. , Lardy, H. , Myrbäck, K. , eds. ), 4, 285-300.
[Moriguchi 1994] Moriguchi, M.; Sakai, K.; Tateyama, R.; Furuta, Y.; Wakayama, M. Isolation and characterization of salt-tolerant glutaminases from marine Micrococcus luteus K-3 (1994), J. Ferment. Bioeng., 77, 621-625.
[Campos 1998] Campos, J.A.; Aledo, J.C.; del Castillo-Olivares, A.; del Valle, A.E.; de Castro, I.N.; Marquez, J. Involvement of essential cysteine and histidine residues in the activity of isolated glutaminase from tumour cells (1998), Biochim. Biophys. Acta, 1429, 275-283.
[Nelson 1992] Nelson, D.; Rumsey, W.L.; Erecinska, M. Glutamine catabolism by heart muscle. Properties of phosphate-activated glutaminase (1992), Biochem. J., 282, 559-564.
[Nandakumar 1999] Nandakumar, R.; Wakayama, M.; Nagano, Y.; Kawamura, T.; Sakai, K.; Moriguchi, M. Overexpression of salt-tolerant glutaminase from Micrococcus luteus K-3 in Escherichia coli and its purification (1999), Protein Expr. Purif., 15, 155-161.
[Michalik 1992] Michalik, M.; Nelson, J.; Erecinska, M. Glutamate production in islets of Langerhans: properties of phosphate-activated glutaminase (1992), Metabolism, 41, 1319-1326.
[Sidel'nikova 2001] Sidel'nikova, L.I.; Evstigneeva, Z.G.; Solov'eva, N.A.; Shatilov, V.R. Characterization of glutaminase from Triticale (2001), Appl. Biochem. Microbiol., 37, 569-573.
[Huerta-Saquero 2004] Huerta-Saquero, A.; Calderon-Flores, A.; Diaz-Villasenor, A.; Du Pont, G.; Duran, S. Regulation of transcription and activity of Rhizobium etli glutaminase A (2004), Biochim. Biophys. Acta, 1673, 201-207.
[Weingand-Ziade 2003] Weingand-Ziade, A.; Gerber-Decombaz, C.; Affolter, M. Functional characterization of a salt- and thermotolerant glutaminase from Lactobacillus rhamnosus (2003), Enzyme Microb. Technol., 32, 862-867.
[Soda 1972] Soda, K.; Oshima, M.; Yamamoto, T. Purification and properties of isozymes of glutaminase from Pseudomonas aeruginosa (1972), Biochem. Biophys. Res. Commun., 46, 1278-1284.
[Lebedeva 1995] Lebedeva, Z.I.; Berezov, T.T. Molecular and catalytic properties of bacterial glutamin-(asparagin-)ase (1995), Vestn. Akad. Med. Nauk SSSR, 2, 57-61.
[Perez-Gomez 2005] Perez-Gomez, C.; Campos-Sandoval, J.A.; Alonso, F.J.; Segura, J.A.; Manzanares, E.; Ruiz-Sanchez, P.; Gonzalez, M.E.; Marquez, J.; Mates, J.M. Co-expression of glutaminase K and L isoenzymes in human tumour cells (2005), Biochem. J., 386, 535-542.
[Yoshimune 2004] Yoshimune, K.; Yamashita, R.; Masuo, N.; Wakayama, M.; Moriguchi, M. Digestion by serine proteases enhances salt tolerance of glutaminase in the marine bacterium Micrococcus luteus K-3 (2004), Extremophiles, 8, 441-446.
[Masuo 2005] Masuo, N.; Yoshimune, K.; Ito, K.; Matsushima, K.; Koyama, Y.; Moriguchi, M. Micrococcus luteus K-3-type glutaminase from Aspergillus oryzae RIB40 is salt-tolerant (2005), J. Biosci. Bioeng., 100, 576-578.
[Buschdorf 2006] Buschdorf, J.P.; Li Chew, L.; Zhang, B.; Cao, Q.; Liang, F.Y.; Liou, Y.C.; Zhou, Y.T.; Low, B.C. Brain-specific BNIP-2-homology protein Caytaxin relocalises glutaminase to neurite terminals and reduces glutamate levels (2006), J. Cell Sci., 119, 3337-3350.
[Wakayama 2005] Wakayama, M.; Yamagata, T.; Kamemura, A.; Bootim, N.; Yano, S.; Tachiki, T.; Yoshimune, K.; Moriguchi, M. Characterization of salt-tolerant glutaminase from Stenotrophomonas maltophilia NYW-81 and its application in Japanese soy sauce fermentation (2005), J. Ind. Microbiol. Biotechnol., 32, 383-390.
[Marquez 2006] Marquez, J.; de la Oliva, A.R.; Mates, J.M.; Segura, J.A.; Alonso, F.J. Glutaminase: a multifaceted protein not only involved in generating glutamate (2006), Neurochem. Int., 48, 465-471.
[Robinson 2007] Robinson, M.M.; McBryant, S.J.; Tsukamoto, T.; Rojas, C.; Ferraris, D.V.; Hamilton, S.K.; Hansen, J.C.; Curthoys, N.P. Novel mechanism of inhibition of rat kidney-type glutaminase by bis-2-(5-phenylacetamido-1,2,4-thiadiazol-2-yl)ethyl sulfide (BPTES) (2007), Biochem. J., 406, 407-414.
[Kaufmann 2008] Kaufmann, Y.; Todorova, V.K.; Luo, S.; Klimberg, V.S. Glutamine affects glutathione recycling enzymes in a DMBA-induced breast cancer model (2008), Nutr. Cancer, 60, 518-525.
[Brown 2008] Brown, G.; Singer, A.; Proudfoot, M.; Skarina, T.; Kim, Y.; Chang, C.; Dementieva, I.; Kuznetsova, E.; Gonzalez, C.F.; Joachimiak, A.; Savchenko, A.; Yakunin, A.F. Functional and structural characterization of four glutaminases from Escherichia coli and Bacillus subtilis (2008), Biochemistry, 47, 5724-5735.
[Jeon 2010] Jeon, J.M.; Lee, H.I.; Han, S.H.; Chang, C.S.; So, J.S. Partial purification and characterization of glutaminase from Lactobacillus reuteri KCTC3594 (2010), Appl. Biochem. Biotechnol., 162, 146-154.
[Roberg 2010] Roberg, B.A.; Torgner, I.A.; Kvamme, E. Kinetics of a novel isoform of phosphate activated glutaminase (PAG) in SH-SY5Y neuroblastoma cells (2010), Neurochem. Res., 35, 875-880.
[Ali 2009] Ali, T.; Ali, N.; Mohamed, L. Glutamine amidohydrolase from Penicillium politans NRC 510 (2009), Pol. J. Food Nutr. Sci., 59, 211-217.
[Kita 2009] Kita, K.; Sato, M.; Suzuki, T.; Ochi, T. Structure-effect relationship in the down-regulation of glutaminase in cultured human cells by phenylarsenic compounds (2009), Toxicology, 258, 157-163.
[Prokop 2009] Prokop, M.; Czarnecka, J.; Milewska, M. Ngamma-alkyl derivatives of L-glutamine as inhibitors of glutamine-utilizing enzymes (2009), Z. Naturforsch. C, 64, 631-636.
[Kumar 2012] Kumar, L.; Singh, B.; Adhikari, D.K.; Mukherjee, J.; Ghosh, D. A temperature and salt-tolerant L-glutaminase from Gangotri region of uttarakhand himalaya: enzyme purification and characterization (2012), Appl. Biochem. Biotechnol., 166, 1723-1735.
[DeLaBarre 2011] DeLaBarre, B.; Gross, S.; Fang, C.; Gao, Y.; Jha, A.; Jiang, F.; Song J, J.; Wei, W.; Hurov, J.B. Full-length human glutaminase in complex with an allosteric inhibitor (2011), Biochemistry, 50, 10764-10770.
[Thangavelu 2012] Thangavelu, K.; Pan, C.Q.; Karlberg, T.; Balaji, G.; Uttamchandani, M.; Suresh, V.; Schueler, H.; Low, B.C.; Sivaraman, J. Structural basis for the allosteric inhibitory mechanism of human kidney-type glutaminase (KGA) and its regulation by Raf-Mek-Erk signaling in cancer cell metabolism (2012), Proc. Natl. Acad. Sci. USA, 109, 7705-7710.
[Singh 2013] Singh, P.; Banik, R.M. Biochemical characterization and antitumor study of L-glutaminase from Bacillus cereus MTCC 1305 (2013), Appl. Biochem. Biotechnol., 171, 522-531.
[Ito 2013] Ito, K.; Hanya, Y.; Koyama, Y. Purification and characterization of a glutaminase enzyme accounting for the majority of glutaminase activity in Aspergillus sojae under solid-state culture (2013), Appl. Microbiol. Biotechnol., 97, 8581-8590.
[Thomas 2013] Thomas, A.G.; Rojas, C.; Tanega, C.; Shen, M.; Simeonov, A.; Boxer, M.B.; Auld, D.S.; Ferraris, D.V.; Tsukamoto, T.; Slusher, B.S. Kinetic characterization of ebselen, chelerythrine and apomorphine as glutaminase inhibitors (2013), Biochem. Biophys. Res. Commun., 438, 243-248.
[Ye 2013] Ye, M.; Liu, X.; Zhao, L. Production of a novel salt-tolerant L-glutaminase from Bacillus amyloliquefaciens using agro-industrial residues and its application in chinese soy sauce fermentation (2013), Biotechnology, 12, 25-35.
[Shukla 2012] Shukla, K.; Ferraris, D.V.; Thomas, A.G.; Stathis, M.; Duvall, B.; Delahanty, G.; Alt, J.; Rais, R.; Rojas, C.; Gao, P.; Xiang, Y.; Dang, C.V.; Slusher, B.S.; Tsukamoto, T. Design, synthesis, and pharmacological evaluation of bis-2-(5-phenylacetamido-1,2,4-thiadiazol-2-yl)ethyl sulfide (BPTES) analogs as glutaminase inhibitors (2012), J. Med. Chem., 55, 10551-10563.
[Katt 2012] Katt, W.P.; Ramachandran, S.; Erickson, J.W.; Cerione, R.A. Dibenzophenanthridines as inhibitors of glutaminase C and cancer cell proliferation (2012), Mol. Cancer Ther., 11, 1269-1278.
[Lee 2014] Lee, Y.Z.; Yang, C.W.; Chang, H.Y.; Hsu, H.Y.; Chen, I.S.; Chang, H.S.; Lee, C.H.; Lee, J.C.; Kumar, C.R.; Qiu, Y.Q.; Chao, Y.S.; Lee, S.J. Discovery of selective inhibitors of glutaminase-2, which inhibit mTORC1, activate autophagy and inhibit proliferation in cancer cells (2014), Oncotarget, 5, 6087-6101.
[Ampuero 2012] Ampuero, J.; Ranchal, I.; Nunez, D.; Diaz-Herrero, M.d.e.l..M.; Maraver, M.; del Campo, J.A.; Rojas, A.; Camacho, I.; Figueruela, B.; Bautista, J.D.; Romero-Gomez, M. Metformin inhibits glutaminase activity and protects against hepatic encephalopathy (2012), PLoS ONE, 7, e49279.
[Thangavelu 2014] Thangavelu, K.; Chong, Q.Y.; Low, B.C.; Sivaraman, J. Structural basis for the active site inhibition mechanism of human kidney-type glutaminase (KGA) (2014), Sci. Rep., 4, 3827.
[Bazaraa 2016] Bazaraa, W.; Alian, A.; El-Shimi, N.; Mohamed, R. Purification and characterization of extracellular glutaminase from Aspergillus oryzae NRRL 32567 (2016), Biocatal. Agricult. Biotechnol., 6, 76-81 .
[Abu-Tahon 2019] Abu-Tahon, M.A.; Isaac, G.S. Purification, characterization and anticancer efficiency of L-glutaminase from Aspergillus flavus (2019), J. Gen. Appl. Microbiol., 65, 284-292 .
[Xie 2016] Xie, C.; Jin, J.; Bao, X.; Zhan, W.H.; Han, T.Y.; Gan, M.; Zhang, C.; Wang, J. Inhibition of mitochondrial glutaminase activity reverses acquired erlotinib resistance in non-small cell lung cancer (2016), Oncotarget, 7, 610-621 .
[More 2018] More, S.; Swamy, R.; Mohan, N.; Navyashree, M.; Janardhan, B.; Niyonzima, F. Purification and characterization of anti-cancer L-glutaminase of Bacillus cereus strain LC13 (2018), Proc. Natl. Acad. Sci. India: Sect. B Biol. Sci., 88, 695-705 .
[Shah 2019] Shah, L.; Nadeem, M.; Khan, J.; Zeyadi, M.; Zamzami, M.; Mohammed, K. Recombinant L-glutaminase obtained from Geobacillus thermodenitrificans DSM-465 characterization and in silico elucidation of conserved structural domains (2019), RSC Adv., 9, 4258-4267 .